Remodeling of epithelial adherent junction signaling pathway was regulated by vancomycin in HK-2 cells
A SILAC-Based Approach Elicits the Proteomic Responses to Vancomycin-Associated Nephrotoxicity in Human Proximal Tubule Epithelial HK-2 Cells. Zhi-Ling Li, et al. Molecules. 2016 Feb;21(2):148. PMC6273696, F34

Remodeling of epithelial adherent junction signaling pathway was regulated by vancomycin in HK-2 cells. HK-2 cells were treated with 50 μg/mL vancomycin for 24 h and the protein samples were subject to quantitative proteomic analysis. Red indicates an up-regulation; green indicates a down-regulation. The intensity of green and red colors indicates the degree of down- or up-regulation. Solid arrow indicates direct interaction.

Automatic matches of the figure's words to Homo sapiens gene names (unchecked): CDH1, HGF, APC, NME1, HGS, RALA
